Curated chemical-gene interactions, Comparative Toxicogenomics Database
Organism: Spodoptera littoralis

Effects on cell and tissue processes:
- the compound inhibits the reaction [alpha-xenorhabdolysin, Xenorhabdus nematophila results in increased positive regulation of cytolysis], in Hemocytes (PMID 12441337)

Compound: Polyethylene Glycols (MeSH D011092)
